Target: ZNF667
Organism: Homo sapiens
Identifier: Q5HYK9
Protein name: Zinc finger protein 667

Regulation collected from pathway and interaction resources:
CREB1 (Cyclic AMP-responsive element-binding protein 1) induces transcription of ZNF667 [ExTRI, NTNU.Curated; PMID 20488243]

Intercellular roles and location: intracellular